Reaction: 4alpha-formyl-4beta,14alpha-dimethyl-9beta,19-cyclo-5alpha-ergost-24(24(1))-en-3beta-ol,ferrocytochrome-b5:oxygen oxidoreductase
KEGG reaction R12370

Equation
4alpha-Formyl-4beta,14alpha-dimethyl-9beta,19-cyclo-5alpha-ergost-24(24(1))-en-3beta-ol + 2 Ferrocytochrome b5 + Oxygen + 2 H+ <=> 3beta-Hydroxy-4beta,14alpha-dimethyl-9beta,19-cyclo-5alpha-ergost-24(24(1))-en-4alpha-carboxylate + 2 Ferricytochrome b5 + H2O

Compounds
- H2O (C00001, H2O)
- Oxygen (C00007, O2)
- H+ (C00080, H)
- Ferricytochrome b5 (C00996)
- Ferrocytochrome b5 (C00999)
- 4alpha-Formyl-4beta,14alpha-dimethyl-9beta,19-cyclo-5alpha-ergost-24(24(1))-en-3beta-ol (C22115, C31H50O2)
- 3beta-Hydroxy-4beta,14alpha-dimethyl-9beta,19-cyclo-5alpha-ergost-24(24(1))-en-4alpha-carboxylate (C22116, C31H50O3)

Substrate-product pairs
- 4alpha-Formyl-4beta,14alpha-dimethyl-9beta,19-cyclo-5alpha-ergost-24(24(1))-en-3beta-ol / 3beta-Hydroxy-4beta,14alpha-dimethyl-9beta,19-cyclo-5alpha-ergost-24(24(1))-en-4alpha-carboxylate (RC01563)

Enzymes
- plant 4,4-dimethylsterol C-4alpha-methyl-monooxygenase (EC 1.14.18.10)

Comment
- the last step of three-step reaction (see R12377, R12368+R12369+R12370)
